adamts16 (ZFIN:ZDB-GENE-130530-760)
GO-CAM causal activity model. Organism: Danio rerio.

Annotated activities:
- adamts16 acts causally upstream of or within basement membrane disassembly [mutant phenotype: PMID 29625437]
- adamts16 acts causally upstream of or within closure of optic fissure [genetic interaction: PMID 29625437]